IPMK (Homo sapiens): relations recorded in Recon X
The pairs below are inferred automatically from reactions and complexes. Any citations are for those, not for the pair itself.

IPMK controls consumption of 1D-myo-inositol 1,3,4,5-tetrakisphosphate(8-) [PMID 2906139, 12027805, 12223481, 16293229]; 1D-myo-inositol 1,4,5,6-tetrakisphosphate(8-) [PMID 2906139, 12027805, 12223481, 16293229]; 1D-myo-inositol 1,4,5-trisphosphate(6-) [PMID 2906139, 12027805, 12223481, 16293229]; myo-inositol 1,3,4,6-tetrakisphosphate(8-) [PMID 2906139, 12027805, 12223481, 16293229].
IPMK controls production of 1D-myo-inositol 1,3,4,5-tetrakisphosphate(8-) [PMID 2906139, 12027805, 12223481, 16293229]; 1D-myo-inositol 1,4,5,6-tetrakisphosphate(8-) [PMID 2906139, 12027805, 12223481]; myo-inositol 1,3,4,5,6-pentakisphosphate(10-) [PMID 2906139, 12027805, 12223481, 16293229].